Pathway figure: The PD‐1/PD‐L1 Signaling in Multiple Sclerosis and Experimental Autoimmune Encephalomyelitis: Recent Insights and Future Directions
Paper: Role of the PD‐1/PD‐L1 Signaling in Multiple Sclerosis and Experimental Autoimmune Encephalomyelitis: Recent Insights and Future Directions. Yan Mi, et al. Mol Neurobiol. 2021;58(12):6249-6271. PMC8639577, F2
Candidate Homo sapiens genes, from OCR of the figure and alias matching: ICOS, CD86, CD80, MTOR, CD28, PTEN, SKP2, SMAD3, VAV1, ZAP70, PLCG1, APC
Candidate Mus musculus genes, from OCR of the figure and alias matching: Icosl, Icos, Cd86, Cd80, Mtor, Cd28, Pten, Skp2, Smad3, Vav1, Zap70, Plcg1, ras, Apc

Caption: PD-1 signaling enfeebles T cell functions. When engaged with PD-L1, PD-1 transmits a co-inhibitory signal to hinder T cell activation through the phosphorylation of ITIM and ITSM, thereby recruiting the tyrosine phosphatase SHP1 and SHP2. PD-1 then mediates decreased phosphorylation of TCR signaling transducers including ZAP-70, PKC-θ, CD3ζ, Vav1, PLCγ1, and further downstream molecules JNK, RAS, MEK, and ERK. In addition to TCR signaling, PD-1 can also hamper co-stimulatory molecules CD28 and ICOS. Tyrosine phosphorylation of CD28 recruits and activates PI3K, resulting in AKT phosphorylation. PI3K-AKT activation facilitates enhanced glucose uptake, glycolysis and cellular metabolism of T cells, which can be restrained through PD-1 engagement. The inhibition of the PI3K-AKT pathway through PD-1 involves PTEN dephosphorylation, mediated by CK2 downregulation. PD-1 blocks cell cycle progression through the G1 phase by inhibiting SKP2 expression and Smad3 activation, which is mediated by PI3K-AKT, RAS and MEK-ERK pathways, leading to the downregulation of glycolytic enzyme activity and decreased T cell expansion. PD-1 signaling alters T cell differentiation by decreasing Th1 cells and Th17 cells as well as increasing Th2 cells and Tregs, which induced by the PI3K-AKT-mTOR pathway. During T cell activation, CD28 stimulation retains T cell survival by upregulating the expression of anti-apoptotic gene Bcl-xL. PD-1 ligation hampers Bcl-xL expression by limiting PI3K activation. PD-L1 can enhance the death of effector CD8+ T cells through the upregulation of pro-apoptotic molecule Bim, causing the depletion of memory CD8+ T cells. Meanwhile, PD-1 signaling alters cytokine production of T cells by attenuating proinflammatory cytokine (IFN-γ, IL-2 and IL-12) production and increasing anti-inflammatory cytokine IL-10 secretion. Abbreviations: PD-1, programmed cell death 1; PD-L1, programmed cell death 1 ligand 1; APC, antigen-presenting cell; TCR, T-cell receptor; ICOS, inducible T-cell co-stimulator protein; ICOSL, inducible T-cell co-stimulator ligand; ITIM, immunoreceptor tyrosine-based inhibitory motif; ITSM, immunoreceptor tyrosine-based switch motif; SHP, src homology 2-domain-containing tyrosine phosphatase; ZAP-70, Zeta-chain-associated protein kinase 70; PKC-θ, protein kinase C-θ; PLCγ1, phospholipase C gamma 1; JNK, c-Jun N-terminal kinase; RAS, retrovirus-associated DNA sequences; MEK, extracellular signal–regulated kinase kinase; ERK, extracellular signal–regulated kinase; PI3K, phosphatidylinositol 3-kinase; mTOR, mammalian target of rapamycin; PTEN, phosphatase and tensin homolog; CK2, casein kinase 2; SKP2, S-phase kinase-associated protein 2; Bcl-xL, B-cell lymphoma-extra large; Bim, Bcl-2 interacting mediator of cell death
